2-oxobutanoate degradation II (MetaCyc pathway; reactions matched in BKMS-react)

- pyruvate synthase (EC 1.2.7.1); 2-oxoacid oxidoreductase (ferredoxin) (EC 1.2.7.11); 3-methyl-2-oxobutanoate dehydrogenase (ferredoxin) (EC 1.2.7.7): 2-oxobutyrate + CoA + oxidized ferredoxin = propanoyl-CoA + CO2 + reduced ferredoxin
   note: natural substrates, generic, protein
   ids: KEGG R01199; MetaCyc 2-OXOBUTYRATE-SYNTHASE-RXN; BRENDA BS189350
- acetyl-CoA hydrolase (EC 3.1.2.1) [Homo sapiens ACOT12, ACOT8, ACAA2; Mus musculus Acot12, Acot8, Acaa2; Saccharomyces cerevisiae S288C ACH1, EAT1]; (S)-methylmalonyl-CoA hydrolase (EC 3.1.2.17); ADP-dependent short-chain-acyl-CoA hydrolase (EC 3.1.2.18); palmitoyl-CoA hydrolase (EC 3.1.2.2) [Homo sapiens ACOT11, ACOT13, ACOT1, ACOT2, ACOT4, ACOT8, ACOT9, BAAT, ACOT7, MBLAC2, PLA2G6, PPT1; Mus musculus Acot11, Acot13, Acot1, Acot2, Acot3, Acot5, Acot8, Acot9, Baat, Acot7, Mblac2, Pla2g6; Saccharomyces cerevisiae S288C TES1; Escherichia coli K-12 tesA; Arabidopsis thaliana ACH2]; acyl-CoA hydrolase (EC 3.1.2.20) [Saccharomyces cerevisiae S288C ATF1; Escherichia coli K-12 tesB, yigI; Arabidopsis thaliana CNTE1, ACH2]; 4-hydroxybenzoyl-CoA thioesterase (EC 3.1.2.23); acetyl-CoA C-acyltransferase (EC 2.3.1.16) [Homo sapiens HADHB, SCP2, ACAA1, ACAA2; Mus musculus Hadhb, Scp2, Acaa1a, Acaa1b, Acaa2; Saccharomyces cerevisiae S288C POT1; Escherichia coli K-12 fadA, fadI; Arabidopsis thaliana KAT1, PED1, KAT5; Bacillus subtilis subsp. subtilis str. 168 fadA]; carboxymethylproline synthase (EC 2.3.1.226); serine O-acetyltransferase (EC 2.3.1.30) [Escherichia coli K-12 cysE; Arabidopsis thaliana SAT1, SAT2, SAT3, SAT4, SAT5; Bacillus subtilis subsp. subtilis str. 168 cysE]; 2-isopropylmalate synthase (EC 2.3.3.13) [Saccharomyces cerevisiae S288C LEU4, LEU9; Escherichia coli K-12 leuA; Arabidopsis thaliana IPMS1, IPMS2; Bacillus subtilis subsp. subtilis str. 168 leuA]: propionyl-CoA + H2O = propionate + CoA
   note: natural substrates
   ids: MetaCyc RXN-7938; SABIO-RK 7139; BRENDA BS358868
Gene names in square brackets are Swiss-Prot proteins with that EC number.